Aluminum Hydroxide
Homo sapiens, Comparative Toxicogenomics Database, MeSH D000536

Aluminum Hydroxide results in increased expression of protein:
- CD40, CD58, CD83, CD86, ICAM1 (PMID 11160013)
- AKT1, GSK3B, MAPT (PMID 37409350)
- APP, SNCA (PMID 37989595)
- NFE2L2, SLC6A3 (PMID 36411272)

Aluminum Hydroxide results in decreased expression of protein:
- AKT1, PPP1CA (PMID 39275926)
- CTNNB1, WNT5A (PMID 37409350)
- CD14 (PMID 18390722)
- SLC6A3 (PMID 37989595)

Aluminum Hydroxide results in increased secretion of protein:
- CCL2, CCL3, CCL4, CCL5, CXCL8, IL1RN (PMID 18390722)

Aluminum Hydroxide results in increased activity of protein:
- CAT (PMID 36411272)

Aluminum Hydroxide results in increased expression of mRNA:
- IL4 (PMID 11160013)

Interactions in context:
- dihydrolipoic acid inhibits the reaction [Aluminum Hydroxide results in increased expression of AKT1 protein] (PMID 37409350)
- dihydrolipoic acid inhibits the reaction [[Tretinoin co-treated with BDNF protein co-treated with Aluminum Hydroxide] results in decreased expression of AKT1 protein] (PMID 37409350)
- Metformin inhibits the reaction [Aluminum Hydroxide results in decreased expression of AKT1 protein] (PMID 39275926)
- [Tretinoin co-treated with BDNF protein co-treated with Aluminum Hydroxide] results in decreased expression of AKT1 protein (PMID 37409350)
- Aluminum Hydroxide promotes the reaction [[BDNF protein co-treated with Tretinoin] results in increased expression of APP protein] (PMID 37989595)
- Coconut Oil inhibits the reaction [Aluminum Hydroxide promotes the reaction [[BDNF protein co-treated with Tretinoin] results in increased expression of APP protein]] (PMID 37989595)
- Coconut Oil inhibits the reaction [Aluminum Hydroxide results in increased expression of APP protein] (PMID 37989595)
- Aluminum Hydroxide inhibits the reaction [[Tretinoin co-treated with BDNF protein] results in increased expression of MAPT protein] (PMID 37409350)
- Aluminum Hydroxide promotes the reaction [[BDNF protein co-treated with Tretinoin] results in decreased expression of SLC6A3 protein] (PMID 37989595)
- Aluminum Hydroxide promotes the reaction [[Tretinoin co-treated with BDNF protein] results in decreased expression of PPP1CA protein] (PMID 37409350)
- Aluminum Hydroxide promotes the reaction [[Tretinoin co-treated with BDNF protein] results in decreased expression of WNT5A protein] (PMID 37409350)
- Aluminum Hydroxide promotes the reaction [[Tretinoin co-treated with BDNF protein] results in increased expression of GSK3B protein] (PMID 37409350)
- [BDNF protein co-treated with Tretinoin co-treated with Aluminum Hydroxide] results in increased expression of MAPT protein (PMID 37989595)
- [BDNF protein co-treated with Tretinoin co-treated with Aluminum Hydroxide] results in increased expression of SNCA protein (PMID 37989595)
- Coconut Oil inhibits the reaction [Aluminum Hydroxide promotes the reaction [[BDNF protein co-treated with Tretinoin] results in decreased expression of SLC6A3 protein]] (PMID 37989595)
- Coconut Oil inhibits the reaction [[BDNF protein co-treated with Tretinoin co-treated with Aluminum Hydroxide] results in increased expression of MAPT protein] (PMID 37989595)
- Coconut Oil inhibits the reaction [[BDNF protein co-treated with Tretinoin co-treated with Aluminum Hydroxide] results in increased expression of SNCA protein] (PMID 37989595)
- dihydrolipoic acid inhibits the reaction [Aluminum Hydroxide promotes the reaction [[Tretinoin co-treated with BDNF protein] results in decreased expression of PPP1CA protein]] (PMID 37409350)
- dihydrolipoic acid inhibits the reaction [Aluminum Hydroxide promotes the reaction [[Tretinoin co-treated with BDNF protein] results in decreased expression of WNT5A protein]] (PMID 37409350)
- dihydrolipoic acid inhibits the reaction [Aluminum Hydroxide promotes the reaction [[Tretinoin co-treated with BDNF protein] results in increased expression of GSK3B protein]] (PMID 37409350)
- dihydrolipoic acid inhibits the reaction [[Tretinoin co-treated with Aluminum Hydroxide co-treated with BDNF protein] results in decreased expression of CTNNB1 protein] (PMID 37409350)
- dihydrolipoic acid promotes the reaction [Aluminum Hydroxide inhibits the reaction [[Tretinoin co-treated with BDNF protein] results in increased expression of MAPT protein]] (PMID 37409350)
- [Tretinoin co-treated with Aluminum Hydroxide co-treated with BDNF protein] results in decreased expression of CTNNB1 protein (PMID 37409350)
- [Aluminum Hydroxide co-treated with Magnesium Hydroxide] promotes the reaction [N-t-butyl-n'-tetradecyl-3-tetradecylaminopropionamidine results in increased activity of CASP1 protein] (PMID 22075093)
- [Aluminum Hydroxide co-treated with Magnesium Hydroxide] promotes the reaction [N-t-butyl-n'-tetradecyl-3-tetradecylaminopropionamidine results in increased expression of and results in increased secretion of CASP1 protein modified form] (PMID 22075093)
- CASP1 protein affects the reaction [[Lipopolysaccharides co-treated with [Aluminum Hydroxide co-treated with Magnesium Hydroxide]] results in increased cleavage of and results in increased secretion of IL1B protein] (PMID 18604214)
- [Thimerosal co-treated with Aluminum Hydroxide] results in increased activity of CAT protein (PMID 36411272)
- Aluminum Hydroxide promotes the reaction [[CSF2 protein co-treated with IL4 protein] results in increased expression of CCR7 protein] (PMID 18390722)
- Aluminum Hydroxide inhibits the reaction [[CSF2 protein co-treated with IL4 protein] results in increased expression of CD1A protein] (PMID 18390722)
- CD4 protein affects the susceptibility to Aluminum Hydroxide (PMID 11160013)
- Aluminum Hydroxide inhibits the reaction [[CSF2 protein co-treated with IL4 protein] results in increased expression of CD80 protein] (PMID 18390722)
- Aluminum Hydroxide promotes the reaction [CSF2 protein results in increased expression of CD86 protein] (PMID 18390722)
- Aluminum Hydroxide inhibits the reaction [Acetylcholine results in increased activity of [CHRNA4 protein co-treated with CHRNB2 protein]] (PMID 22750351)
- Aluminum Hydroxide promotes the reaction [[CSF2 protein co-treated with IL4 protein] results in increased expression of TFRC protein] (PMID 18390722)
- dihydrolipoic acid inhibits the reaction [Aluminum Hydroxide results in decreased expression of CTNNB1 protein] (PMID 37409350)
- Metformin inhibits the reaction [Aluminum Hydroxide results in decreased expression of CTNNB1 protein] (PMID 39275926)
- [Aluminum Hydroxide co-treated with Magnesium Hydroxide] inhibits the reaction [K-12 lipopolysaccharide results in increased secretion of CXCL10 protein] (PMID 17404311)
- [Thimerosal co-treated with Aluminum Hydroxide] results in increased expression of DBH protein (PMID 36411272)
- dihydrolipoic acid inhibits the reaction [Aluminum Hydroxide results in increased expression of GSK3B protein] (PMID 37409350)
- Metformin inhibits the reaction [Aluminum Hydroxide results in increased expression of GSK3B protein] (PMID 39275926)
- [[Aluminum Hydroxide co-treated with Magnesium Hydroxide] co-treated with K-12 lipopolysaccharide] results in increased secretion of IL1B protein modified form (PMID 17404311)
- [Aluminum Hydroxide co-treated with Magnesium Hydroxide] results in increased secretion of IL1B protein (PMID 22075093)
- [Lipopolysaccharides co-treated with [Aluminum Hydroxide co-treated with Magnesium Hydroxide]] results in increased cleavage of and results in increased secretion of IL1B protein (PMID 18604214)
- N-t-butyl-n'-tetradecyl-3-tetradecylaminopropionamidine promotes the reaction [[Aluminum Hydroxide co-treated with Magnesium Hydroxide] results in increased secretion of IL1B protein] (PMID 22075093)
- IL4 protein affects the susceptibility to Aluminum Hydroxide (PMID 11160013)
- Coconut Oil inhibits the reaction [Aluminum Hydroxide results in increased expression of MAPT protein] (PMID 37989595)
- Metformin inhibits the reaction [Aluminum Hydroxide results in increased expression of MAPT protein] (PMID 39275926)
- Aluminum Hydroxide promotes the reaction [Thimerosal results in increased expression of NFE2L2 protein] (PMID 36411272)
- Metformin inhibits the reaction [Aluminum Hydroxide results in decreased expression of PPP1CA protein] (PMID 39275926)
- Coconut Oil inhibits the reaction [Aluminum Hydroxide results in decreased expression of SLC6A3 protein] (PMID 37989595)
- [Thimerosal co-treated with Aluminum Hydroxide] results in increased expression of SLC6A3 protein (PMID 36411272)
- dihydrolipoic acid inhibits the reaction [Aluminum Hydroxide results in decreased expression of WNT5A protein] (PMID 37409350)
- Metformin inhibits the reaction [Aluminum Hydroxide results in decreased expression of WNT5A protein] (PMID 39275926)

Effects on cell and tissue processes:
- Aluminum Hydroxide promotes the reaction [[BDNF protein co-treated with Tretinoin] results in decreased acetylcholine secretion], in Bone Marrow, Cell Line, Tumor (PMID 37989595)
- Coconut Oil inhibits the reaction [Aluminum Hydroxide promotes the reaction [[BDNF protein co-treated with Tretinoin] results in decreased acetylcholine secretion]], in Bone Marrow, Cell Line, Tumor (PMID 37989595)
- Aluminum Hydroxide results in increased acetylcholinesterase activity, in Bone Marrow, Cell Line, Tumor (PMID 37989595)
- Aluminum Hydroxide promotes the reaction [[BDNF protein co-treated with Tretinoin] results in decreased antioxidant activity], in Bone Marrow, Cell Line, Tumor (PMID 37989595)
- Aluminum Hydroxide results in decreased antioxidant activity, in Bone Marrow, Cell Line, Tumor (PMID 37409350, 37989595)
- Coconut Oil inhibits the reaction [Aluminum Hydroxide promotes the reaction [[BDNF protein co-treated with Tretinoin] results in decreased antioxidant activity]], in Bone Marrow, Cell Line, Tumor (PMID 37989595)
- Coconut Oil inhibits the reaction [Aluminum Hydroxide results in decreased antioxidant activity], in Bone Marrow, Cell Line, Tumor (PMID 37989595)
- dihydrolipoic acid inhibits the reaction [Aluminum Hydroxide results in decreased antioxidant activity], in Bone Marrow, Cell Line, Tumor (PMID 37409350)
- dihydrolipoic acid inhibits the reaction [[Tretinoin co-treated with BDNF protein co-treated with Aluminum Hydroxide] results in decreased antioxidant activity], in Bone Marrow, Cell Line, Tumor (PMID 37409350)
- [Tretinoin co-treated with BDNF protein co-treated with Aluminum Hydroxide] results in decreased antioxidant activity, in Bone Marrow, Cell Line, Tumor (PMID 37409350)
- Aluminum Hydroxide results in decreased cellular metabolic process, in Cell Line, Tumor (PMID 39275926)
- Aluminum Hydroxide affects detection of oxidative stress, in Cell Line, Tumor (PMID 39275926)
- Aluminum Hydroxide affects detection of oxidative stress, in Cell Line, Tumor, Neurons (PMID 39275926)
- [Aluminum Hydroxide affects detection of oxidative stress] which results in increased abundance of Glutathione, in Cell Line, Tumor (PMID 39275926)
- [Aluminum Hydroxide affects detection of oxidative stress] which results in increased abundance of Glutathione, in Cell Line, Tumor, Neurons (PMID 39275926)
- [Aluminum Hydroxide affects detection of oxidative stress] which results in increased abundance of Malondialdehyde, in Cell Line, Tumor (PMID 39275926)
- [Aluminum Hydroxide affects detection of oxidative stress] which results in increased abundance of Malondialdehyde, in Cell Line, Tumor, Neurons (PMID 39275926)
- Metformin inhibits the reaction [[Aluminum Hydroxide affects detection of oxidative stress] which results in increased abundance of Glutathione], in Cell Line, Tumor (PMID 39275926)
- Metformin inhibits the reaction [[Aluminum Hydroxide affects detection of oxidative stress] which results in increased abundance of Glutathione], in Cell Line, Tumor, Neurons (PMID 39275926)
- Metformin inhibits the reaction [[Aluminum Hydroxide affects detection of oxidative stress] which results in increased abundance of Malondialdehyde], in Cell Line, Tumor (PMID 39275926)
- Metformin inhibits the reaction [[Aluminum Hydroxide affects detection of oxidative stress] which results in increased abundance of Malondialdehyde], in Cell Line, Tumor, Neurons (PMID 39275926)
- Aluminum Hydroxide results in increased DNA modification, in Neurons, Cell Line, Tumor (PMID 36411272)
- [Aluminum Hydroxide results in increased DNA modification] which results in increased abundance of 8-Hydroxy-2'-Deoxyguanosine, in Neurons, Cell Line, Tumor (PMID 36411272)
- Thimerosal promotes the reaction [[Aluminum Hydroxide results in increased DNA modification] which results in increased abundance of 8-Hydroxy-2'-Deoxyguanosine], in Neurons, Cell Line, Tumor (PMID 36411272)
- [Thimerosal co-treated with Aluminum Hydroxide] affects dopamine metabolic process, in Neurons, Cell Line, Tumor (PMID 36411272)
- [[Thimerosal co-treated with Aluminum Hydroxide] affects dopamine metabolic process] which results in increased abundance of Dopamine, in Neurons, Cell Line, Tumor (PMID 36411272)
- Aluminum Hydroxide affects glutathione metabolic process, in Neurons, Cell Line, Tumor (PMID 36411272)
- [Aluminum Hydroxide affects glutathione metabolic process] which results in decreased abundance of Glutathione, in Neurons, Cell Line, Tumor (PMID 36411272)
- Thimerosal inhibits the reaction [[Aluminum Hydroxide affects glutathione metabolic process] which results in decreased abundance of Glutathione], in Neurons, Cell Line, Tumor (PMID 36411272)
- Aluminum Hydroxide results in increased lipid oxidation, in Neurons, Cell Line, Tumor (PMID 36411272)
- [Aluminum Hydroxide results in increased lipid oxidation] which results in increased abundance of Malondialdehyde, in Neurons, Cell Line, Tumor (PMID 36411272)
- Thimerosal promotes the reaction [[Aluminum Hydroxide results in increased lipid oxidation] which results in increased abundance of Malondialdehyde], in Neurons, Cell Line, Tumor (PMID 36411272)
- Aluminum Hydroxide results in increased positive regulation of amyloid-beta formation, in Bone Marrow, Cell Line, Tumor (PMID 37989595)
- Coconut Oil inhibits the reaction [Aluminum Hydroxide results in increased positive regulation of amyloid-beta formation], in Bone Marrow, Cell Line, Tumor (PMID 37989595)
- [BDNF protein co-treated with Tretinoin co-treated with Aluminum Hydroxide] results in increased positive regulation of dopamine secretion, in Bone Marrow, Cell Line, Tumor (PMID 37989595)
- Coconut Oil inhibits the reaction [[BDNF protein co-treated with Tretinoin co-treated with Aluminum Hydroxide] results in increased positive regulation of dopamine secretion], in Bone Marrow, Cell Line, Tumor (PMID 37989595)
- Aluminum Hydroxide promotes the reaction [[Tretinoin co-treated with BDNF protein] results in increased positive regulation of glutathione biosynthetic process], in Bone Marrow, Cell Line, Tumor (PMID 37409350)
- Aluminum Hydroxide results in increased positive regulation of glutathione biosynthetic process, in Bone Marrow, Cell Line, Tumor (PMID 37409350)
- dihydrolipoic acid inhibits the reaction [Aluminum Hydroxide promotes the reaction [[Tretinoin co-treated with BDNF protein] results in increased positive regulation of glutathione biosynthetic process]], in Bone Marrow, Cell Line, Tumor (PMID 37409350)
- dihydrolipoic acid inhibits the reaction [Aluminum Hydroxide results in increased positive regulation of glutathione biosynthetic process], in Bone Marrow, Cell Line, Tumor (PMID 37409350)
- Aluminum Hydroxide promotes the reaction [[Tretinoin co-treated with BDNF protein] results in increased positive regulation of lipid catabolic process], in Bone Marrow, Cell Line, Tumor (PMID 37409350)
- Aluminum Hydroxide results in increased positive regulation of lipid catabolic process, in Bone Marrow, Cell Line, Tumor (PMID 37409350)
- [BDNF protein co-treated with Tretinoin co-treated with Aluminum Hydroxide] results in increased positive regulation of lipid catabolic process, in Bone Marrow, Cell Line, Tumor (PMID 37989595)
- Coconut Oil inhibits the reaction [[BDNF protein co-treated with Tretinoin co-treated with Aluminum Hydroxide] results in increased positive regulation of lipid catabolic process], in Bone Marrow, Cell Line, Tumor (PMID 37989595)
- dihydrolipoic acid inhibits the reaction [Aluminum Hydroxide promotes the reaction [[Tretinoin co-treated with BDNF protein] results in increased positive regulation of lipid catabolic process]], in Bone Marrow, Cell Line, Tumor (PMID 37409350)
- dihydrolipoic acid inhibits the reaction [Aluminum Hydroxide results in increased positive regulation of lipid catabolic process], in Bone Marrow, Cell Line, Tumor (PMID 37409350)
- Aluminum Hydroxide promotes the reaction [[Tretinoin co-treated with BDNF protein] results in increased positive regulation of protein oxidation], in Bone Marrow, Cell Line, Tumor (PMID 37409350)
- Aluminum Hydroxide results in increased positive regulation of protein oxidation, in Bone Marrow, Cell Line, Tumor (PMID 37409350)
- [BDNF protein co-treated with Tretinoin co-treated with Aluminum Hydroxide] results in increased positive regulation of protein oxidation, in Bone Marrow, Cell Line, Tumor (PMID 37989595)
- Coconut Oil inhibits the reaction [[BDNF protein co-treated with Tretinoin co-treated with Aluminum Hydroxide] results in increased positive regulation of protein oxidation], in Bone Marrow, Cell Line, Tumor (PMID 37989595)
- dihydrolipoic acid inhibits the reaction [Aluminum Hydroxide promotes the reaction [[Tretinoin co-treated with BDNF protein] results in increased positive regulation of protein oxidation]], in Bone Marrow, Cell Line, Tumor (PMID 37409350)
- dihydrolipoic acid inhibits the reaction [Aluminum Hydroxide results in increased positive regulation of protein oxidation], in Bone Marrow, Cell Line, Tumor (PMID 37409350)
- Aluminum Hydroxide promotes the reaction [[BDNF protein co-treated with Tretinoin] results in increased positive regulation of reactive oxygen species biosynthetic process], in Bone Marrow, Cell Line, Tumor (PMID 37989595)
- Aluminum Hydroxide promotes the reaction [[Tretinoin co-treated with BDNF protein] results in increased positive regulation of reactive oxygen species biosynthetic process], in Bone Marrow, Cell Line, Tumor (PMID 37409350)
- Aluminum Hydroxide results in increased positive regulation of reactive oxygen species biosynthetic process, in Bone Marrow, Cell Line, Tumor (PMID 37409350, 37989595)
- Coconut Oil inhibits the reaction [Aluminum Hydroxide promotes the reaction [[BDNF protein co-treated with Tretinoin] results in increased positive regulation of reactive oxygen species biosynthetic process]], in Bone Marrow, Cell Line, Tumor (PMID 37989595)
- Coconut Oil inhibits the reaction [Aluminum Hydroxide results in increased positive regulation of reactive oxygen species biosynthetic process], in Bone Marrow, Cell Line, Tumor (PMID 37989595)
- dihydrolipoic acid inhibits the reaction [Aluminum Hydroxide promotes the reaction [[Tretinoin co-treated with BDNF protein] results in increased positive regulation of reactive oxygen species biosynthetic process]], in Bone Marrow, Cell Line, Tumor (PMID 37409350)
- dihydrolipoic acid inhibits the reaction [Aluminum Hydroxide results in increased positive regulation of reactive oxygen species biosynthetic process], in Bone Marrow, Cell Line, Tumor (PMID 37409350)
- Aluminum Hydroxide results in increased protein oxidation, in Neurons, Cell Line, Tumor (PMID 36411272, 39275926)
- Aluminum Hydroxide results in increased protein oxidation, in Cell Line, Tumor (PMID 39275926)
- Metformin inhibits the reaction [Aluminum Hydroxide results in increased protein oxidation], in Cell Line, Tumor (PMID 39275926)
- Metformin inhibits the reaction [Aluminum Hydroxide results in increased protein oxidation], in Cell Line, Tumor, Neurons (PMID 39275926)
- [Thimerosal co-treated with Aluminum Hydroxide] results in increased protein oxidation, in Neurons, Cell Line, Tumor (PMID 36411272)
- Aluminum Hydroxide affects reactive oxygen species metabolic process, in Cell Line, Tumor (PMID 39275926)
- Aluminum Hydroxide affects reactive oxygen species metabolic process, in Cell Line, Tumor, Neurons (PMID 39275926)
- [Aluminum Hydroxide affects reactive oxygen species metabolic process] which results in increased abundance of Reactive Oxygen Species, in Cell Line, Tumor (PMID 39275926)
- [Aluminum Hydroxide affects reactive oxygen species metabolic process] which results in increased abundance of Reactive Oxygen Species, in Cell Line, Tumor, Neurons (PMID 39275926)
- Aluminum Hydroxide results in increased reactive oxygen species metabolic process, in Neurons, Cell Line, Tumor (PMID 36411272)
- [Aluminum Hydroxide results in increased reactive oxygen species metabolic process] which results in increased abundance of Reactive Oxygen Species, in Neurons, Cell Line, Tumor, Intracellular Space (PMID 36411272)
- Metformin inhibits the reaction [[Aluminum Hydroxide affects reactive oxygen species metabolic process] which results in increased abundance of Reactive Oxygen Species], in Cell Line, Tumor (PMID 39275926)
- Metformin inhibits the reaction [[Aluminum Hydroxide affects reactive oxygen species metabolic process] which results in increased abundance of Reactive Oxygen Species], in Cell Line, Tumor, Neurons (PMID 39275926)
- [Thimerosal co-treated with Aluminum Hydroxide] results in increased reactive oxygen species metabolic process, in Neurons, Cell Line, Tumor (PMID 36411272)
- [[Thimerosal co-treated with Aluminum Hydroxide] results in increased reactive oxygen species metabolic process] which results in increased abundance of Reactive Oxygen Species, in Neurons, Cell Line, Tumor (PMID 36411272)
- Aluminum Hydroxide results in increased superoxide dismutase activity, in Neurons, Cell Line, Tumor (PMID 36411272)
- Thimerosal inhibits the reaction [Aluminum Hydroxide results in increased superoxide dismutase activity], in Neurons, Cell Line, Tumor (PMID 36411272)
